Organism: Lactobacillus brevis ATCC 367
Source: RegPrecise 3
Regulator type: RNA regulatory element
Size: 1 genes in 1 operons
Method: comparative genomics reconstruction; positions are relative to the first gene's start codon

Regulated operons:
- folT. Element: TTACGGAGTAGGAAA... at -132 (score 78.3). Genes: folT (LVIS_0823): Substrate-specific component FolT of folate ECF transporter.

Regulon: THF regulon
Biological process: Folate metabolism
Effector: Tetrahydrofolate
Regulator family: RF01831
Regulog: THF - Lactobacillaceae
